Candidate Homo sapiens genes, from OCR of the figure and alias matching: PER1, CA1, RPN1, ICA1

Caption: Expression patterns for genes involved in the CO2signaling pathway of the stomata. Wild-type data are presented as an average of both wild-type genotypes. Data are presented as the average of log-transformed counts-per-million +/− standard error. Green area represents a maize guard cell. The bicarbonate pool produced by CA-medicated CO2 hydration is sensed by RHC1. When bicarbonate levels are high, RHC1 interacts with and binds HT1. This prevents HT1 from inhibiting OST1 (indicated with dashed line). With HT1 sequestered to the plasma membrane, OST1 is able to activate SLAC1, which results in stomatal closure. As pictured here, RHC1 and SLAC1 are both expected to localize to the plasma membrane []
Paper: Insights from transcriptome profiling on the non-photosynthetic and stomatal signaling response of maize carbonic anhydrase mutants to low CO2. Allison R. Kolbe, et al. BMC Genomics. 2019;20:138. PMC6377783, Fig. 2
Pathway figure: Expression patterns for genes involved in the CO2signaling pathway of the stomata
